ZFP64 (ZFP64 zinc finger protein)
Homo sapiens, HTRIdb

Content: experimentally verified transcription factor binding to human genes, grouped by technique and paper

Chromatin Immunoprecipitation, PMID 19340300 (1):
CDKN2A
